Curated chemical-gene interactions, Comparative Toxicogenomics Database (part 9 of 18)
Organism: Homo sapiens

- 2-(2-amino-3-methoxyphenyl)-4H-1-benzopyran-4-one inhibits the reaction [Phytic Acid inhibits the reaction [the compound results in decreased expression of RUNX2 mRNA]] (PMID 38000455)
- 2-(2-amino-3-methoxyphenyl)-4H-1-benzopyran-4-one inhibits the reaction [Phytic Acid inhibits the reaction [the compound results in decreased expression of RUNX2 protein]] (PMID 38000455)
- Melatonin inhibits the reaction [the compound results in decreased expression of RUNX2 mRNA] (PMID 38000455)
- Melatonin inhibits the reaction [the compound results in decreased expression of RUNX2 protein] (PMID 38000455)
- Phytic Acid inhibits the reaction [the compound results in decreased expression of RUNX2 mRNA] (PMID 38000455)
- Phytic Acid inhibits the reaction [the compound results in decreased expression of RUNX2 protein] (PMID 38000455)
- SOD2 inhibits the reaction [the compound results in increased expression of S100A12 mRNA] (PMID 19833897)
- UCP1 inhibits the reaction [the compound results in increased expression of S100A12 mRNA] (PMID 19833897)
- SOD2 inhibits the reaction [the compound results in increased expression of S100A8 mRNA] (PMID 19833897)
- SOD2 inhibits the reaction [the compound results in increased expression of S100A8 protein] (PMID 19833897)
- UCP1 inhibits the reaction [the compound results in increased expression of S100A8 mRNA] (PMID 19833897)
- UCP1 inhibits the reaction [the compound results in increased expression of S100A8 protein] (PMID 19833897)
- 5,21 - 12,17-dimetheneo-18H-dibenzo(i,o)pyrrolo(3,4-1)(1,8)diazacyclohexandecine-18,10(19H)dione,8((dimethylamino)methyl)-6,7,8,9,10,11-hexahydro,monomethanesulfonate inhibits the reaction [the compound results in increased expression of SELE mRNA] (PMID 16285992)
- 5,21 - 12,17-dimetheneo-18H-dibenzo(i,o)pyrrolo(3,4-1)(1,8)diazacyclohexandecine-18,10(19H)dione,8((dimethylamino)methyl)-6,7,8,9,10,11-hexahydro,monomethanesulfonate inhibits the reaction [the compound results in increased expression of SELE protein] (PMID 16285992)
- aspalathin inhibits the reaction [the compound results in increased expression of SELE protein] (PMID 25338943)
- bisindolylmaleimide I inhibits the reaction [the compound results in increased expression of SELE mRNA] (PMID 16285992)
- bisindolylmaleimide I inhibits the reaction [the compound results in increased expression of SELE protein] (PMID 16285992)
- manganese(III)-tetrakis(4-benzoic acid)porphyrin inhibits the reaction [the compound results in increased expression of SELE mRNA] (PMID 16285992)
- manganese(III)-tetrakis(4-benzoic acid)porphyrin inhibits the reaction [the compound results in increased expression of SELE protein] (PMID 16285992)
- Mannitol inhibits the reaction [the compound results in increased expression of SELE mRNA] (PMID 16285992)
- Mannitol inhibits the reaction [the compound results in increased expression of SELE protein] (PMID 16285992)
- nothofagin inhibits the reaction [the compound results in increased expression of SELE protein] (PMID 25338943)
- N-(oxo-5,6-dihydrophenanthridin-2-yl)-N,N-dimethylacetamide hydrochloride inhibits the reaction [the compound results in increased expression of SELE mRNA] (PMID 15304054)
- N-(oxo-5,6-dihydrophenanthridin-2-yl)-N,N-dimethylacetamide hydrochloride inhibits the reaction [the compound results in increased secretion of SELE protein] (PMID 15304054)
- Polyphenols inhibits the reaction [the compound results in increased expression of SELE mRNA] (PMID 21682256)
- Resveratrol inhibits the reaction [the compound results in increased expression of SELE mRNA] (PMID 20960276)
- SIRT1 protein affects the reaction [Resveratrol inhibits the reaction [the compound results in increased expression of SELE mRNA]] (PMID 20960276)
- Thenoyltrifluoroacetone inhibits the reaction [the compound results in increased expression of SELE mRNA] (PMID 16285992)
- Thenoyltrifluoroacetone inhibits the reaction [the compound results in increased expression of SELE protein] (PMID 16285992)
- the compound inhibits the reaction [Aspirin inhibits the reaction [Arachidonic Acid results in increased expression of SELP protein]] (PMID 18413191)
- [the compound results in increased susceptibility to sodium arsenite] which results in increased expression of SELP protein (PMID 28264687)
- Indomethacin inhibits the reaction [the compound results in increased secretion of SERPINE1 protein] (PMID 16320596)
- SOD2 protein inhibits the reaction [the compound results in increased expression of SERPINE1 mRNA] (PMID 11050244)
- Cerulenin inhibits the reaction [the compound results in decreased expression of SHBG protein] (PMID 17992261)
- SIRT1 inhibits the reaction [the compound results in increased expression of SHC1] (PMID 23993977)
- SIRT1 mutant form promotes the reaction [the compound results in increased expression of SHC1 mRNA] (PMID 21778425)
- SIRT1 mutant form promotes the reaction [the compound results in increased expression of SHC1 protein] (PMID 21778425)
- SIRT1 protein inhibits the reaction [the compound results in increased expression of SHC1 mRNA] (PMID 21778425)
- SIRT1 protein inhibits the reaction [the compound results in increased expression of SHC1 protein] (PMID 21778425)
- 6-chloro-2,3,4,9-tetrahydro-1H-carbazole-1-carboxamide inhibits the reaction [[the compound co-treated with Resveratrol] results in increased expression of SIRT1 protein] (PMID 24064760)
- Acetylcysteine inhibits the reaction [the compound results in decreased expression of SIRT1 protein] (PMID 21031461)
- [the compound co-treated with Resveratrol] results in increased expression of SIRT1 protein (PMID 24064760)
- [the compound deficiency co-treated with Galactose co-treated with Amino Acids co-treated with Pyruvic Acid] inhibits the reaction [Resveratrol results in increased expression of SIRT1 protein] (PMID 27358235)
- the compound results in decreased expression of and results in decreased activity of SIRT1 protein (PMID 19071085, 21031461)
- N-(oxo-5,6-dihydrophenanthridin-2-yl)-N,N-dimethylacetamide hydrochloride inhibits the reaction [the compound results in decreased expression of and results in decreased activity of SIRT1 protein] (PMID 21031461)
- [Palmitic Acid co-treated with the compound] promotes the reaction [Glutathione binds to SIRT1 protein] (PMID 24451382)
- [Palmitic Acid co-treated with the compound] results in increased oxidation of and results in decreased activity of SIRT1 protein (PMID 24451382)
- [Pyruvic Acid co-treated with the compound] results in increased expression of and results in increased activity of SIRT1 protein (PMID 19071085)
- Resveratrol inhibits the reaction [the compound results in decreased expression of SIRT1 mRNA] (PMID 27049278, 39719253)
- Resveratrol inhibits the reaction [the compound results in decreased expression of SIRT1 protein] (PMID 39719253)
- salvianolic acid inhibits the reaction [the compound results in decreased expression of SIRT1 protein] (PMID 30431688)
- SIRT1 protein inhibits the reaction [the compound results in increased abundance of Triglycerides] (PMID 18482975)
- SIRT1 protein inhibits the reaction [[Palmitic Acid co-treated with the compound] results in increased acetylation of TP53 protein] (PMID 24451382)
- SIRT1 protein promotes the reaction [Resveratrol inhibits the reaction [the compound results in decreased expression of SLC7A11 protein]] (PMID 39719253)
- SIRT1 protein promotes the reaction [Resveratrol inhibits the reaction [the compound results in increased acetylation of TP53 protein]] (PMID 20068143)
- SIRT1 protein promotes the reaction [Resveratrol inhibits the reaction [the compound results in increased expression of TNF protein]] (PMID 39719253)
- SIRT1 protein promotes the reaction [Resveratrol inhibits the reaction [the compound results in increased expression of VEGFA protein]] (PMID 39719253)
- polyethylene glycol loxenatide inhibits the reaction [the compound results in decreased expression of SIRT3 protein] (PMID 37417536)
- SIRT3 protein inhibits the reaction [the compound results in increased expression of SOD2 protein] (PMID 23494737)
- [the compound deficiency co-treated with Oxygen deficiency] results in increased expression of SLC11A2 mRNA alternative form (PMID 22666436)
- [the compound deficiency co-treated with Oxygen deficiency] results in increased expression of SLC11A2 protein alternative form (PMID 22666436)
- [the compound co-treated with Palmitic Acid] results in decreased expression of SLC27A2 mRNA (PMID 39265716)
- 7-hydroxyflavone inhibits the reaction [SLC2A1 protein affects the transport of the compound] (PMID 14642735)
- Barbiturates inhibits the reaction [SLC2A1 protein results in increased transport of the compound] (PMID 18455367)
- [bisphenol A results in increased activity of and affects the localization of SLC2A1 protein] which results in increased uptake of the compound (PMID 32403449)
- Chloral Hydrate inhibits the reaction [SLC2A1 protein results in increased transport of the compound] (PMID 18455367)
- Cyclofenil inhibits the reaction [SLC2A1 protein affects the transport of the compound] (PMID 14642735)
- Cytochalasin B inhibits the reaction [SLC2A1 protein results in increased transport of the compound] (PMID 8457197)
- daidzein inhibits the reaction [SLC2A1 protein affects the transport of the compound] (PMID 14642735)
- [Deoxyglucose results in increased abundance of the compound] which affects the localization of SLC2A1 protein (PMID 31398423)
- Diazepam inhibits the reaction [SLC2A1 protein results in increased transport of the compound] (PMID 18455367)
- Diethylstilbestrol inhibits the reaction [SLC2A1 protein affects the transport of the compound] (PMID 14642735)
- Genistein inhibits the reaction [SLC2A1 protein affects the transport of the compound] (PMID 14642735)
- isoliquiritigenin inhibits the reaction [SLC2A1 protein affects the transport of the compound] (PMID 14642735)
- kaempferol inhibits the reaction [SLC2A1 protein affects the transport of the compound] (PMID 14642735)
- myricetin inhibits the reaction [SLC2A1 protein affects the transport of the compound] (PMID 14642735)
- naringenin inhibits the reaction [SLC2A1 protein affects the transport of the compound] (PMID 14642735)
- Phloretin inhibits the reaction [SLC2A1 protein affects the transport of the compound] (PMID 14642735)
- Quercetin inhibits the reaction [SLC2A1 protein affects the transport of the compound] (PMID 14642735)
- Resveratrol inhibits the reaction [SLC2A1 protein results in increased uptake of the compound] (PMID 23615963)
- SLC2A1 protein results in increased transport of the compound (PMID 18455367, 8457197)
- SLC2A1 protein results in increased uptake of the compound (PMID 23615963)
- [sodium arsenite results in increased abundance of Arsenic] inhibits the reaction [[Deoxyglucose results in increased abundance of the compound] which affects the localization of SLC2A1 protein] (PMID 31398423)
- Tamoxifen inhibits the reaction [SLC2A1 protein affects the transport of the compound] (PMID 14642735)
- Valproic Acid inhibits the reaction [SLC2A1 protein results in increased transport of the compound] (PMID 18455367)
- SLC2A11 protein results in increased transport of the compound (PMID 17710649)
- Catechin inhibits the reaction [the compound results in decreased expression of SLC2A2 protein] (PMID 24262486)
- the compound inhibits the reaction [SLC2A2 protein results in increased transport of Deoxyglucose] (PMID 8457197)
- the compound inhibits the reaction [SLC2A2 protein results in increased transport of Fructose] (PMID 8457197)
- Plant Extracts inhibits the reaction [the compound results in decreased expression of SLC2A2 protein] (PMID 24262486)
- SLC2A2 protein results in increased transport of the compound (PMID 17710649)
- the compound inhibits the reaction [SLC2A3 protein results in increased transport of Deoxyglucose] (PMID 8457197)
- the compound inhibits the reaction [SLC2A3 protein results in increased transport of Galactose] (PMID 8457197)
- Colforsin promotes the reaction [the compound results in increased expression of SLC2A5 mRNA] (PMID 12820898)
- SLC2A5 protein results in increased transport of the compound (PMID 17710649)
- SLC2A7 protein results in increased transport of the compound (PMID 15033637, 17710649)
- the compound promotes the reaction [SLC2A9 protein alternative form results in increased transport of Uric Acid] (PMID 18842065)
- SLC2A9 protein results in increased transport of the compound (PMID 17710649)
- Furans analog inhibits the reaction [the compound results in increased expression of SLC4A1 protein] (PMID 28911973)
- the compound inhibits the reaction [[Sodium co-treated with SLC5A1 protein] results in increased uptake of methylglucoside] (PMID 16300400)
- SLC5A1 protein affects the transport of the compound (PMID 17288452)
- SLC5A1 protein affects the uptake of the compound (PMID 23927891)
- Resveratrol inhibits the reaction [the compound results in decreased expression of SLC7A11 protein] (PMID 39719253)
- the compound results in increased phosphorylation of and affects the localization of SMAD2 protein (PMID 17597607)
- isoangustone A inhibits the reaction [the compound results in increased phosphorylation of SMAD2 protein] (PMID 21367880)
- protocatechualdehyde inhibits the reaction [the compound results in increased phosphorylation of and affects the localization of SMAD2 protein] (PMID 17597607)
- 4-(4-((5-(4,5-dimethyl-2-nitrophenyl)-2-furanyl)methylene)-4,5-dihydro-3-methyl-5-oxo-1H-pyrazol-1-yl)benzoic acid inhibits the reaction [the compound results in increased phosphorylation of SMAD3 protein] (PMID 26045780)
- the compound results in increased phosphorylation of and affects the localization of SMAD3 protein (PMID 17597607)
- protocatechualdehyde inhibits the reaction [the compound results in increased phosphorylation of and affects the localization of SMAD3 protein] (PMID 17597607)
- isoangustone A inhibits the reaction [the compound results in increased expression of SMAD4 protein] (PMID 21367880)
- aucubin inhibits the reaction [[the compound co-treated with TGFB1 protein] results in increased expression of SNAI1 protein] (PMID 35961541)
- gingerol inhibits the reaction [the compound results in increased expression of SNAI1 mRNA] (PMID 21829520)
- [the compound co-treated with TGFB1 protein] results in increased expression of SNAI1 protein (PMID 35961541)
- Acetylcysteine inhibits the reaction [the compound deficiency results in increased degradation of SOD1 protein] (PMID 17309078)
- benzyloxycarbonylleucyl-leucyl-leucine aldehyde inhibits the reaction [the compound deficiency results in increased degradation of SOD1 protein] (PMID 17309078)
- the compound deficiency results in decreased expression of and results in increased degradation of SOD1 protein (PMID 17309078)
- the compound promotes the reaction [SOD1 protein mutant form results in increased chemical synthesis of Hydrogen Peroxide] (PMID 12626432)
- lactacystin inhibits the reaction [the compound deficiency results in increased degradation of SOD1 protein] (PMID 17309078)
- [Oxygen deficiency co-treated with the compound deficiency] results in decreased expression of SOD1 protein (PMID 28400208)
- SOD1 protein mutant form results in decreased metabolism of the compound (PMID 29419416)
- Tetradecanoylphorbol Acetate promotes the reaction [the compound deficiency results in decreased expression of and results in increased degradation of SOD1 protein] (PMID 17309078)
- U 0126 inhibits the reaction [the compound deficiency results in increased degradation of SOD1 protein] (PMID 17309078)
- 2,3-bis(4-hydroxyphenyl)-propionitrile inhibits the reaction [4,4',4''-(4-propyl-((1)H)-pyrazole-1,3,5-triyl) tris-phenol inhibits the reaction [the compound results in decreased expression of SOD2 protein]] (PMID 20962025)
- 4,4',4''-(4-propyl-((1)H)-pyrazole-1,3,5-triyl) tris-phenol inhibits the reaction [the compound results in decreased expression of and results in decreased activity of SOD2 protein] (PMID 20962025)
- Acetylcysteine inhibits the reaction [the compound deficiency affects the folding of SOD2 protein] (PMID 17309078)
- Fulvestrant inhibits the reaction [4,4',4''-(4-propyl-((1)H)-pyrazole-1,3,5-triyl) tris-phenol inhibits the reaction [the compound results in decreased expression of and results in decreased activity of SOD2 protein]] (PMID 20962025)
- the compound results in decreased expression of and results in decreased activity of SOD2 protein (PMID 20962025)
- manganese chloride inhibits the reaction [the compound results in decreased activity of SOD2 protein] (PMID 23329836)
- SOD2 protein inhibits the reaction [the compound results in decreased phosphorylation of SP1 protein] (PMID 11050244)
- SOD2 protein inhibits the reaction [the compound results in increased chemical synthesis of Dinoprostone] (PMID 14514642)
- SOD2 protein inhibits the reaction [the compound results in increased chemical synthesis of Reactive Oxygen Species] (PMID 14514642)
- SOD2 protein inhibits the reaction [the compound results in increased expression of TGFB1 mRNA] (PMID 11050244)
- SOD2 protein inhibits the reaction [the compound results in increased O-linked glycosylation of SP1 protein] (PMID 11050244)
- SOD2 protein results in decreased susceptibility to the compound (PMID 11050244)
- cobaltiprotoporphyrin inhibits the reaction [the compound results in decreased expression of SPARC mRNA] (PMID 19924377)
- 2-(2-amino-3-methoxyphenyl)-4H-1-benzopyran-4-one inhibits the reaction [Phytic Acid inhibits the reaction [the compound results in decreased expression of SPP1 mRNA]] (PMID 38000455)
- 2-(2-amino-3-methoxyphenyl)-4H-1-benzopyran-4-one inhibits the reaction [Phytic Acid inhibits the reaction [the compound results in decreased expression of SPP1 protein]] (PMID 38000455)
- Melatonin inhibits the reaction [the compound results in decreased expression of SPP1 mRNA] (PMID 38000455)
- Melatonin inhibits the reaction [the compound results in decreased expression of SPP1 protein] (PMID 38000455)
- Phytic Acid inhibits the reaction [the compound results in decreased expression of SPP1 mRNA] (PMID 38000455)
- Phytic Acid inhibits the reaction [the compound results in decreased expression of SPP1 protein] (PMID 38000455)
- Allopurinol inhibits the reaction [the compound results in increased expression of SREBF1 protein] (PMID 23647015)
- dorsomorphin inhibits the reaction [platycodin D inhibits the reaction [the compound results in increased expression of SREBF1 mRNA]] (PMID 23319015)
- dorsomorphin inhibits the reaction [platycodin D inhibits the reaction [the compound results in increased expression of SREBF1 protein]] (PMID 23319015)
- L 709049 analog inhibits the reaction [the compound results in increased expression of SREBF1 protein] (PMID 23647015)
- Niacinamide inhibits the reaction [platycodin D inhibits the reaction [the compound results in increased expression of SREBF1 protein]] (PMID 23319015)
- platycodin D inhibits the reaction [the compound results in increased expression of SREBF1 mRNA] (PMID 23319015)
- platycodin D inhibits the reaction [the compound results in increased expression of SREBF1 protein] (PMID 23319015)
- Quercetin inhibits the reaction [the compound results in increased expression of SREBF1 protein] (PMID 23647015)
- STO 609 inhibits the reaction [platycodin D inhibits the reaction [the compound results in increased expression of SREBF1 mRNA]] (PMID 23319015)
- Allopurinol inhibits the reaction [the compound results in increased expression of SREBF2 protein] (PMID 23647015)
- L 709049 analog inhibits the reaction [the compound results in increased expression of SREBF2 protein] (PMID 23647015)
- Quercetin inhibits the reaction [the compound results in increased expression of SREBF2 protein] (PMID 23647015)
- 6-chloro-2,3,4,9-tetrahydro-1H-carbazole-1-carboxamide inhibits the reaction [Resveratrol inhibits the reaction [the compound results in increased expression of STAT3 protein modified form]] (PMID 24064760)
- Resveratrol inhibits the reaction [the compound results in increased expression of STAT3 protein modified form] (PMID 24064760)
- TAOK1 mRNA alternative form affects the reaction [the compound results in increased secretion of TNF protein] (PMID 38124441)
- the compound promotes the reaction [TAS1R3 protein binds to TAS1R1 protein] (PMID 33992720)
- the compound promotes the reaction [TAS1R3 protein binds to TAS1R2 protein] (PMID 33992720)
- TCF19 protein affects the susceptibility to the compound (PMID 29042441)
- acadesine inhibits the reaction [[the compound co-treated with Palmitic Acid] results in decreased expression of TERT mRNA] (PMID 39265716)
- acadesine inhibits the reaction [[the compound co-treated with Palmitic Acid] results in decreased expression of TERT protein] (PMID 39265716)
- dorsomorphin promotes the reaction [[the compound co-treated with Palmitic Acid] results in decreased expression of TERT mRNA] (PMID 39265716)
- dorsomorphin promotes the reaction [[the compound co-treated with Palmitic Acid] results in decreased expression of TERT protein] (PMID 39265716)
- Fluorometholone inhibits the reaction [the compound results in decreased activity of TERT protein] (PMID 35264022)
- [the compound co-treated with Palmitic Acid] results in decreased expression of TERT mRNA (PMID 39265716)
- [the compound co-treated with Palmitic Acid] results in decreased expression of TERT protein (PMID 39265716)
- TERT protein inhibits the reaction [[the compound co-treated with Palmitic Acid] results in decreased expression of TFAM mRNA] (PMID 39265716)
- acadesine inhibits the reaction [[the compound co-treated with Palmitic Acid] results in decreased expression of TFAM mRNA] (PMID 39265716)
- dorsomorphin promotes the reaction [[the compound co-treated with Palmitic Acid] results in decreased expression of TFAM mRNA] (PMID 39265716)
- [the compound co-treated with Palmitic Acid] results in decreased expression of TFAM mRNA (PMID 39265716)
- Diazooxonorleucine inhibits the reaction [the compound results in increased expression of TGFA mRNA] (PMID 8638660)
- 4-(4-((5-(4,5-dimethyl-2-nitrophenyl)-2-furanyl)methylene)-4,5-dihydro-3-methyl-5-oxo-1H-pyrazol-1-yl)benzoic acid inhibits the reaction [the compound results in increased expression of TGFB1 protein] (PMID 26045780)
- aucubin inhibits the reaction [[the compound co-treated with TGFB1 protein] results in increased expression of TXNIP protein] (PMID 35961541)
- [the compound co-treated with TGFB1 protein] results in increased expression of TXNIP protein (PMID 35961541)
- [the compound co-treated with TGFB1 protein] results in increased expression of VIM protein (PMID 21829520)
- isoangustone A inhibits the reaction [the compound results in increased expression of TGFB1 protein] (PMID 21367880)
- protocatechualdehyde inhibits the reaction [the compound results in increased expression of TGFB1 mRNA] (PMID 17597607)
- protocatechualdehyde inhibits the reaction [the compound results in increased expression of TGFB1 protein] (PMID 17597607)
- Resveratrol inhibits the reaction [the compound results in increased expression of TGFB1 protein] (PMID 20578705)
- Troglitazone inhibits the reaction [the compound results in increased expression of TGFB1 mRNA] (PMID 17199790, 17611328)
- Troglitazone inhibits the reaction [the compound results in increased secretion of TGFB1 protein] (PMID 17199790)
- isoangustone A inhibits the reaction [the compound results in increased expression of TGFBR1 protein] (PMID 21367880)
- isoangustone A inhibits the reaction [the compound results in increased expression of TGFBR2 protein] (PMID 21367880)
- [the compound co-treated with Air Pollutants] results in decreased expression of TIMP2 mRNA (PMID 26179980)
- [the compound co-treated with Particulate Matter] results in decreased expression of TIMP2 mRNA (PMID 26179980)
- isoangustone A inhibits the reaction [the compound results in increased expression of TIMP2 protein] (PMID 21367880)
- 2-(1,3-benzodioxol-5-yl)-N-(5-methyl-4-(1-(2-methylbenzoyl)-2,3-dihydroindol-5-yl)-1,3-thiazol-2-yl)acetamide inhibits the reaction [ginsenoside Rg3 inhibits the reaction [the compound results in decreased expression of TJP1 protein]] (PMID 39579577)
- 2-Methoxyestradiol inhibits the reaction [the compound results in decreased expression of TJP1 protein] (PMID 21617913)
- 3-(5'-hydroxymethyl-2'-furyl)-1-benzylindazole inhibits the reaction [the compound results in decreased expression of TJP1 protein] (PMID 21617913)
- [Acetylcysteine co-treated with ginsenoside Rg3] inhibits the reaction [the compound results in decreased expression of TJP1 protein] (PMID 39579577)
- Acetylcysteine inhibits the reaction [the compound results in decreased expression of TJP1 protein] (PMID 39579577)
- ginsenoside Rg3 inhibits the reaction [the compound results in decreased expression of TJP1 protein] (PMID 39579577)
- Phytic Acid inhibits the reaction [the compound results in increased expression of TLR4 protein] (PMID 38000455)
- Anisomycin inhibits the reaction [rutecarpine inhibits the reaction [the compound results in increased expression of TNF protein]] (PMID 36928891)
- asiatic acid inhibits the reaction [the compound results in increased secretion of TNF protein] (PMID 30802477)
- asiatic acid promotes the reaction [Carnosine inhibits the reaction [the compound results in increased secretion of TNF protein]] (PMID 30802477)
- Captopril inhibits the reaction [the compound results in increased expression of TNF mRNA] (PMID 38115276)
- Carnosine inhibits the reaction [the compound results in increased secretion of TNF protein] (PMID 30802477)
- Carnosine promotes the reaction [asiatic acid inhibits the reaction [the compound results in increased secretion of TNF protein]] (PMID 30802477)
- Catechin inhibits the reaction [the compound results in increased expression of TNF mRNA] (PMID 19557821)
- Catechin inhibits the reaction [the compound results in increased expression of TNF protein] (PMID 19557821)
- chromic acid inhibits the reaction [[the compound co-treated with Tetradecanoylphorbol Acetate] results in increased secretion of TNF protein] (PMID 11726202)
- epigallocatechin gallate inhibits the reaction [the compound results in increased expression of TNF mRNA] (PMID 19557821)
- epigallocatechin gallate inhibits the reaction [the compound results in increased expression of TNF protein] (PMID 19557821)
- [Fatty Acids, Nonesterified co-treated with the compound] results in increased expression of TNF protein (PMID 39059604)
- Fluorometholone inhibits the reaction [the compound results in increased expression of TNF mRNA] (PMID 35264022)
- Fluorometholone inhibits the reaction [the compound results in increased secretion of TNF protein] (PMID 35264022)
- [the compound co-treated with Lipopolysaccharides] results in decreased expression of TNF protein (PMID 20200188)
- [the compound co-treated with Pam(3)CSK(4) peptide] results in decreased expression of TNF protein (PMID 20200188)
- [the compound co-treated with Tetradecanoylphorbol Acetate] results in increased secretion of TNF protein (PMID 11726202)
- huai qi huang inhibits the reaction [the compound results in increased expression of TNF mRNA] (PMID 38115276)
- jujuboside A inhibits the reaction [[Fatty Acids, Nonesterified co-treated with the compound] results in increased expression of TNF protein] (PMID 39059604)
- Luteolin inhibits the reaction [the compound results in increased expression of TNF mRNA] (PMID 19557821)
- Luteolin inhibits the reaction [the compound results in increased expression of TNF protein] (PMID 19557821)
- Phytic Acid inhibits the reaction [the compound results in increased expression of TNF protein] (PMID 38000455)
- Quercetin inhibits the reaction [the compound results in increased expression of TNF mRNA] (PMID 19557821)
- Quercetin inhibits the reaction [the compound results in increased expression of TNF protein] (PMID 19557821)
- Resveratrol inhibits the reaction [the compound results in increased expression of TNF mRNA] (PMID 24436987)
- Resveratrol inhibits the reaction [the compound results in increased expression of TNF protein] (PMID 24436987, 38156429, 39719253)
- rutecarpine inhibits the reaction [the compound results in increased expression of TNF mRNA] (PMID 36928891)
- rutecarpine inhibits the reaction [the compound results in increased expression of TNF protein] (PMID 36928891)
- Rutin inhibits the reaction [the compound results in increased expression of TNF mRNA] (PMID 19557821)
- Rutin inhibits the reaction [the compound results in increased expression of TNF protein] (PMID 19557821)

Compound: Glucose (MeSH D005947)
